BAG2 (Homo sapiens): relations recorded in Comparative Toxicogenomics Database
Pathway Commons computed the links between genes from records about chemicals. Many just mean that two genes share a chemical or a treatment in the cited papers.

BAG2 has its expression controlled by EGF [PMID 24758408]; INS [PMID 28628672]; NOG [PMID 27188386]; TP53 [PMID 19363521].
BAG2 has its state changed by AQP7 [PMID 11972053, 32406909]; AQP9 [PMID 11972053, 19341753, 32406909]; AS3MT [PMID 28537708, 32406909]; CTSL [PMID 23968587, 32406909]; GSTO1 [PMID 16930657, 32406909]; OGA; PNP [PMID 12928150, 19248796, 32406909]; SLCO1B1 [PMID 16479312, 32406909].
BAG2 is affected by (-)-epigallocatechin 3-gallate [PMID 22079256]; 17beta-estradiol [PMID 20106945, 24758408]; 2-amino-14,16-dimethyloctadecan-3-ol [PMID 32044396]; 3-isobutyl-1-methyl-7H-xanthine [PMID 28628672]; 4,4'-sulfonyldiphenol [PMID 34186270]; 4-\{[(5,5,8,8-tetramethyl-5,6,7,8-tetrahydronaphthalen-2-yl)carbonyl]amino\}benzoic acid [PMID 16982809]; 5-aza-2'-deoxycytidine [PMID 19363521]; Bisphenol B [PMID 34186270]; CH-223191 [PMID 29704546]; FR900359 [PMID 37730182]; Resveratrol [PMID 19167446]; Rosiglitazone [PMID 16982809]; Zinc deficiency [PMID 18593933]; acrylamide [PMID 32763439]; aflatoxin B1 [PMID 27153756]; all-trans-retinoic acid [PMID 21934132, 33167477]; aristolochic acid A [PMID 33212167]; arsenite(3-) [PMID 32406909]; belinostat [PMID 26272509, 27188386]; benzo[a]pyrene [PMID 22228805, 22316170]; benzo[a]pyrene diol epoxide I [PMID 19150397, 20382639]; bisphenol A [PMID 25047013, 28628672, 34186270]; bisphenol F [PMID 34186270]; cadmium atom [PMID 23369406]; calcitriol [PMID 26485663].
BAG2 is affected by carbamazepine [PMID 25979313]; coumestrol [PMID 19167446]; cyclosporin A [PMID 20106945, 25562108]; dexamethasone [PMID 28628672]; dioxygen [PMID 35883890]; dorsomorphin [PMID 27188386]; entinostat [PMID 26272509, 27188386]; enzyme inhibitor [PMID 23301498]; ethyl methanesulfonate [PMID 23649840]; hydrogen peroxide [PMID 20044591, 34581912]; indometacin [PMID 28628672]; ivermectin [PMID 32959892]; leflunomide [PMID 28988120]; mercury dibromide [PMID 26272509, 27188386]; methyl methanesulfonate [PMID 23649840]; methylarsonous acid [PMID 20886546]; methylmercury chloride [PMID 23179753, 26272509, 27188386, 28001369]; methylparaben [PMID 31745603]; p-chloromercuribenzoic acid [PMID 26272509, 27188386]; panobinostat [PMID 26272509, 27188386]; perfluorooctanoic acid [PMID 26879310]; phenylmercury acetate [PMID 26272509, 27188386]; pinosylvin [PMID 23333577]; potassium chromate [PMID 22079256]; quercetin [PMID 21632981].
BAG2 is affected by sodium arsenite [PMID 28589171]; trichostatin A [PMID 24935251, 26272509, 27188386]; valproic acid [PMID 17292431, 23179753, 24383497, 24935251, 25979313, 26272509 and 3 more]; vorinostat [PMID 26272509, 27188386].
BAG2 is in a complex with G3BP1.